Organism: Rhodospirillum centenum (strain ATCC 51521 / SW)

Sub-pathway: (S)-tetrahydrodipicolinate from L-aspartate
Step 3 of 4: 4-hydroxy-tetrahydrodipicolinate synthase, gene dapA (RC1_1506), UniProt B6IN13, EC 4.3.3.7
  L-aspartate 4-semialdehyde + pyruvate = (2S,4S)-4-hydroxy-2,3,4,5-tetrahydrodipicolinate + H2O + H(+) [RHEA:34171]
  Location: Cytoplasm
  Function: Catalyzes the condensation of (S)-aspartate-beta-semialdehyde [(S)-ASA] and pyruvate to 4-hydroxy-tetrahydrodipicolinate (HTPA).
  Evidence for the pathway: by sequence model

Sub-pathway: LL-2,6-diaminopimelate from (S)-tetrahydrodipicolinate (succinylase route)
Step 3 of 3: Succinyl-diaminopimelate desuccinylase, gene dapE (RC1_2293), UniProt B6IPH8, EC 3.5.1.18
  N-succinyl-(2S,6S)-2,6-diaminopimelate + H2O = (2S,6S)-2,6-diaminopimelate + succinate [RHEA:22608]
  Cofactors: Zn(2+), Co(2+)
  Function: Catalyzes the hydrolysis of N-succinyl-L,L-diaminopimelic acid (SDAP), forming succinate and LL-2,6-diaminopimelate (DAP), an intermediate involved in the bacterial biosynthesis of lysine and meso-diaminopimelic acid, an essential component of bacterial cell walls.
  Evidence for the pathway: by sequence model

Sub-pathway: DL-2,6-diaminopimelate from LL-2,6-diaminopimelate
Step 1 of 1: Diaminopimelate epimerase, gene dapF (RC1_2197), UniProt B6IP82, EC 5.1.1.7
  (2S,6S)-2,6-diaminopimelate = meso-2,6-diaminopimelate [RHEA:15393]
  Location: Cytoplasm
  Function: Catalyzes the stereoinversion of LL-2,6-diaminopimelate (L,L-DAP) to meso-diaminopimelate (meso-DAP), a precursor of L-lysine and an essential component of the bacterial peptidoglycan.
  Evidence for the pathway: by sequence model

Pathway: L-lysine biosynthesis via DAP pathway (amino-acid biosynthesis) in Rhodospirillum centenum (strain ATCC 51521 / SW).
